Azithromycin (USP)
KEGG drug D06390
Also called: Zmax (TN)

## Properties
  Formula: C38H72N2O12. xH2O

## Efficacy
  Antibacterial, Protein biosynthesis inhibitor

## Diseases
  Bacterial conjunctivitis

## Targets
  50S ribosomal subunit

## Pathways of the targets
  Ribosome (ko03010)

## Metabolism
  Transporter: ABCB1

## Interactions
  Transporter inhibition: ABCB1

## Class
  Antibacterial
  DG01551  Macrolide antibiotic
  DG01875  15-Membered ring macrolide antibiotic
  Transporter substrate
  DG01665  ABCB1 substrate
  Transporter inhibitor
  DG01622  ABCB1 inhibitor

## Products
  AZITHROMYCIN (A-S Medication Solutions), AZITHROMYCIN (A-S Medication Solutions), AZITHROMYCIN (A-S Medication Solutions), AZITHROMYCIN (ASCLEMED USA), AZITHROMYCIN (Advanced Rx Pharmacy of Tennessee), AZITHROMYCIN (Asclemed USA), AZITHROMYCIN (Athenex Pharmaceutical Division), AZITHROMYCIN (Athenex Pharmaceutical Division), AZITHROMYCIN (AvKARE), AZITHROMYCIN (Chartwell RX), AZITHROMYCIN (DirectRx), AZITHROMYCIN (Epic Pharma), AZITHROMYCIN (Eugia US LLC), AZITHROMYCIN (Fresenius Kabi USA), AZITHROMYCIN (Fresenius Kabi USA), AZITHROMYCIN (Fresenius Kabi USA), AZITHROMYCIN (Hospira), AZITHROMYCIN (Lannett Company), AZITHROMYCIN (NuCare Pharmaceuticals), AZITHROMYCIN (NuCare Pharmaceuticals), AZITHROMYCIN (NuCare Pharmaceuticals), AZITHROMYCIN (NuCare Pharmaceuticals), AZITHROMYCIN (NuCare Pharmaceuticals), AZITHROMYCIN (PURACAP LABORATORIES LLC DBA BLU PHARMACEUTICALS), AZITHROMYCIN (PharmPak), AZITHROMYCIN (Preferred Pharmaceuticals), AZITHROMYCIN (Preferred Pharmaceuticals), AZITHROMYCIN (Preferred Pharmaceuticals), AZITHROMYCIN (Preferred Pharmaceuticals), AZITHROMYCIN (Proficient Rx LP), AZITHROMYCIN (Proficient Rx LP), AZITHROMYCIN (Proficient Rx LP), AZITHROMYCIN (Proficient Rx LP), AZITHROMYCIN (REMEDYREPACK), AZITHROMYCIN (REMEDYREPACK), AZITHROMYCIN (RedPharm Drug), AZITHROMYCIN (Redpharm Drug), AZITHROMYCIN (STATE HEALTH SERVICES), AZITHROMYCIN (Sagent Pharmaceuticals), AZITHROMYCIN (Sagent Pharmaceuticals), AZITHROMYCIN (Sportpharm), AZITHROMYCIN (Sun Pharmaceutical Industries), AZITHROMYCIN (Taro Pharmaceuticals U.S.A.), AZITHROMYCIN (Teva Pharmaceuticals USA), AZITHROMYCIN (Teva Pharmaceuticals USA), AZITHROMYCIN (Teva Pharmaceuticals USA), AZITHROMYCIN MONOHYDRATE (Amneal Pharmaceuticals LLC), AZITHROMYCIN MONOHYDRATE (Gland Pharma Limited), AZITHROMYCIN MONOHYDRATE (Sun Pharmaceutical Industries Limited)

## Classification
  Anatomical Therapeutic Chemical (ATC) classification > J ANTIINFECTIVES FOR SYSTEMIC USE > J01 ANTIBACTERIALS FOR SYSTEMIC USE > J01F MACROLIDES, LINCOSAMIDES AND STREPTOGRAMINS > J01FA Macrolides > J01FA10 Azithromycin
  Anatomical Therapeutic Chemical (ATC) classification > S SENSORY ORGANS > S01 OPHTHALMOLOGICALS > S01A ANTIINFECTIVES > S01AA Antibiotics > S01AA26 Azithromycin
  USP drug classification > Antibacterials > Macrolides > Azithromycin
  USP drug classification > Ophthalmic Agents > Ophthalmic Anti-Infectives > Antibacterials, Ophthalmic > Azithromycin
  Drug groups > Antibacterial > DG01551  Macrolide antibiotic > DG01875  15-Membered ring macrolide antibiotic > DG00606  Azithromycin
  Drug groups > Transporter substrate > DG01665  ABCB1 substrate > DG00606  Azithromycin
  Drug groups > Transporter inhibitor > DG01622  ABCB1 inhibitor > DG00606  Azithromycin
  Antimicrobials > Antibacterials > Protein biosynthesis inhibitor > Macrolide
  Drug metabolizing enzymes and transporters [br08309.html] > Drug transporters

## Comment
  ATC code: J01FA10 S01AA26
  Chemical structure group: DG00606
  Product (DG00606): D02134<JP/US> D06390<US>

## Cross-references
  PubChem: 47208047
  LigandBox: D06390
